TrpR regulon
Shewanella piezotolerans WP3, RegPrecise 3

Biological process: Aromatic amino acid metabolism
Effector: Tryptophan
Regulator family: TrpR
Regulator locus tag: swp_3754
Regulog: TrpR - Shewanellaceae
Regulator type: Transcription factor
Regulation mode: repressor
Size: 3 genes in 2 operons
Method: comparative genomics reconstruction; positions are relative to the first gene's start codon

Regulated operons:
- aroF-tyrA. Site: TGTAATGGTGTAGCAGTACG at -104 (score 6.6). Genes: aroF (swp_3764): 2-keto-3-deoxy-D-arabino-heptulosonate-7-phosphate synthase (EC 2.5.1.54); tyrA (swp_3763): Chorismate mutase I (EC 5.4.99.5) / Cyclohexadienyl dehydrogenase (EC 1.3.1.12)(EC 1.3.1.43).
- trpR. Site: CGTAATGATGCACTAGTACA at -34 (score 5.5). Genes: trpR (swp_3754): Trp operon repressor.
